Curated chemical-gene interactions, Comparative Toxicogenomics Database
Organism: Mus musculus

Interactions in context:
- the compound affects the reaction [Rotenone affects the expression of C3 protein] (PMID 38960072)
- the compound affects the reaction [Rotenone affects the folding of SNCA protein] (PMID 38960072)

Effects on cell and tissue processes:
- the compound inhibits the reaction [Rotenone results in increased apoptotic chromosome condensation], in Pars Compacta, Dopaminergic Neurons (PMID 38960072)
- the compound affects the reaction [Rotenone affects astrocyte projection], in Substantia Nigra, Astrocytes (PMID 38960072)
- the compound affects the reaction [Rotenone affects astrocyte projection], in Corpus Striatum, Astrocytes (PMID 38960072)
- the compound results in increased cellular metabolic process, in Neuroglia, Cells, Cultured (PMID 38960072)
- the compound inhibits the reaction [Rotenone results in increased microglial cell activation], in Pars Compacta, Neurons (PMID 38960072)
- the compound inhibits the reaction [Rotenone results in increased neuron death], in Pars Compacta, Dopaminergic Neurons (PMID 38960072)

Compound: (11R,13S,17S)-11-(1,3-benzodioxol-5-yl)-17-hydroxy-13-methyl-17-prop-1-ynyl-1,2,6,7,8,11,12,14,15,16-decahydrocyclopenta(a)phenanthren-3-one (MeSH C000727867)
